NFATC1 (nuclear factor of activated T cells 1)
Homo sapiens, CollecTRI

Content: signed transcription factor to target gene interactions collected from curated and text-mined resources

Activated targets (42):
- MAPK8 (mitogen-activated protein kinase 8): GEREDB; PMID 19661463
- IL4 (interleukin 4): CytReg, ExTRI, NTNU curated, SIGNOR; PMID 10623828, 11781715, 12355451, 12374808, 12594266, 15048722, 15539155, 19915002, 21398617, 21989417, 25037220, 8083467 and 5 more
- IFNG (interferon gamma): CytReg, GEREDB, NTNU curated, TRRUST; PMID 11994444, 12836278, 12842891, 9374532
- GPC6 (glypican 6): SIGNOR; PMID 21871017
- EDN1 (endothelin 1): ExTRI, NTNU curated; PMID 11435416
- CSF2 (colony stimulating factor 2): CytReg; PMID 11509589, 16498406
- TNF (tumor necrosis factor): CytReg, ExTRI; PMID 10688670, 11911478, 12560487, 18097033
- LTBP3 (latent transforming growth factor beta binding protein 3): GEREDB; PMID 19576893
- MYH7 (myosin heavy chain 7): ExTRI, GEREDB, SIGNOR; PMID 15247427, 17111365
- IL5 (interleukin 5): CytReg, ExTRI, NTNU curated, TFactS; PMID 10518827, 11544451, 12452838, 16922677, 17270283, 17687519, 18772129, 21398617
- MAPK9 (mitogen-activated protein kinase 9): GEREDB; PMID 19661463
- VEGFA (vascular endothelial growth factor A): ExTRI, NTNU curated; PMID 20432243
- PLAUR (plasminogen activator, urokinase receptor): ExTRI, SIGNOR; PMID 23015147
- FASLG (Fas ligand): ExTRI, GEREDB; PMID 11994444, 14749367, 17712479, 18547442
- ICAM1 (intercellular adhesion molecule 1): DoRothEA-A, ExTRI, HTRI, TRRUST; PMID 19351910
- LIF (LIF interleukin 6 family cytokine): CytReg; PMID 20438729
- MAP2K1 (mitogen-activated protein kinase kinase 1): GEREDB; PMID 19661463
- IL2 (interleukin 2): CytReg, DoRothEA-A, ExTRI, GEREDB, NTNU curated, TFactS, TRRUST; PMID 10656874, 12560487, 15005855, 15347678, 16498406, 17179947, 17513763, 18097033, 18769450, 19181930, 19564342, 20557936 and 9 more
- MMP14 (matrix metallopeptidase 14): ExTRI, GOA; PMID 14979875
- CTSK (cathepsin K): ExTRI, GEREDB; PMID 15304486, 16680826, 19563866, 19576893, 20831919
- IL17A (interleukin 17A): CytReg, ExTRI; PMID 15459204, 19818650, 22989874
- MAPK3 (mitogen-activated protein kinase 3): GEREDB; PMID 19661463
- COL1A1 (collagen type I alpha 1 chain): GEREDB; PMID 17430895
- MAPK1 (mitogen-activated protein kinase 1): ExTRI, GEREDB; PMID 17239241, 19661463
- IL6 (interleukin 6): ExTRI, SIGNOR; PMID 17079331, 21515435
- IL10 (interleukin 10): CytReg; PMID 18962896, 21398617
- RCAN1 (regulator of calcineurin 1): GEREDB; PMID 15448146, 17693409
- CCNA2 (cyclin A2): ExTRI, GEREDB; PMID 18667424
- CYP2E1 (cytochrome P450 family 2 subfamily E member 1): GEREDB, TRRUST; PMID 20723539
- PDPN (podoplanin): GEREDB; PMID 19233265
- IL21 (interleukin 21): CytReg; PMID 15879595
- CCND1 (cyclin D1): ExTRI, NTNU curated; PMID 22566696
- BMP7 (bone morphogenetic protein 7): ExTRI, GEREDB; PMID 20375015
- FN1 (fibronectin 1): ExTRI, GEREDB; PMID 17719012
- SRC (SRC proto-oncogene, non-receptor tyrosine kinase): ExTRI, GEREDB; PMID 19576893
- IL1RN (interleukin 1 receptor antagonist): CytReg; PMID 16553947
- CD3G (CD3 gamma subunit of T-cell receptor complex): TRRUST; PMID 15879122, 16219537
- TNFSF13B (TNF superfamily member 13b): CytReg, TFactS; PMID 16497967
- TNFSF14 (TNF superfamily member 14): CytReg; PMID 12215452
- PTGS2 (prostaglandin-endoperoxide synthase 2): ExTRI, GEREDB, NTNU curated, SIGNOR; PMID 11423565, 16909108, 19748606, 21515435, 21871017
- IL13 (interleukin 13): CytReg, ExTRI; PMID 15229217, 21398617, 21989417
- FLT4 (fms related receptor tyrosine kinase 4): ExTRI, GEREDB; PMID 19233265

Repressed targets (7):
- B3GAT3 (beta-1,3-glucuronyltransferase 3): GEREDB; PMID 19147493
- IL12B (interleukin 12B): CytReg, TFactS; PMID 12876285
- MYH4 (myosin heavy chain 4): ExTRI, GEREDB; PMID 15247427
- SP1 (Sp1 transcription factor): TRRUST; PMID 21603612
- IL3 (interleukin 3): CytReg; PMID 16498406
- SELPLG (selectin P ligand): GEREDB; PMID 11994444
- BGLAP (bone gamma-carboxyglutamate protein): ExTRI, GEREDB; PMID 16041384, 19463978

Targets with no sign in the literature, counted as activated by default (74):
- KDM6B (lysine demethylase 6B): ExTRI; PMID 21735477
- CKM (creatine kinase, M-type): ExTRI; PMID 15930130
- TNFRSF11A (TNF receptor superfamily member 11a): ExTRI; PMID 22893614
- UTRN (utrophin): ExTRI; PMID 24087791
- PIAS2 (protein inhibitor of activated STAT 2): ExTRI; PMID 17623776
- IRS2 (insulin receptor substrate 2): ExTRI; PMID 21940781
- PLCG2 (phospholipase C gamma 2): ExTRI; PMID 22792407
- F2R (coagulation factor II thrombin receptor): GEREDB; PMID 19460777
- BCL2 (BCL2 apoptosis regulator): ExTRI; PMID 15117818
- MMP9 (matrix metallopeptidase 9): ExTRI; PMID 17084841
- VCAM1 (vascular cell adhesion molecule 1): ExTRI; PMID 16627481
- DCSTAMP (dendrocyte expressed seven transmembrane protein): ExTRI; PMID 17402846, 19641137, 23629863
- ACHE (acetylcholinesterase (Yt blood group)): ExTRI; PMID 15312161
- FHL1 (four and a half LIM domains 1): ExTRI; PMID 19075112, 24087791
- F2 (coagulation factor II, thrombin): ExTRI; PMID 19351910, 19460777
- EFNA2 (ephrin A2): ExTRI; PMID 19299512
- PPARGC1A (PPARG coactivator 1 alpha): GEREDB; PMID 20359506
- AKT1 (AKT serine/threonine kinase 1): ExTRI; PMID 21148296
- IL17F (interleukin 17F): ExTRI; PMID 19818650
- KRT27 (keratin 27): ExTRI; PMID 21735477
- IL2RA (interleukin 2 receptor subunit alpha): ExTRI; PMID 19564342, 9763616
- TIMP1 (TIMP metallopeptidase inhibitor 1): ExTRI; PMID 21498542
- CD5 (CD5 molecule): ExTRI; PMID 21398617
- FASTK (Fas activated serine/threonine kinase): ExTRI; PMID 15247427
- SKP2 (S-phase kinase associated protein 2): ExTRI, GEREDB; PMID 19596792
- ME3 (malic enzyme 3): ExTRI; PMID 21735477
- ATP6V0D2 (ATPase H+ transporting V0 subunit d2): ExTRI; PMID 17885208
- RAG2 (recombination activating 2): ExTRI; PMID 17922653
- IGKV3-20 (immunoglobulin kappa variable 3-20): ExTRI; PMID 9819402
- FCGR2A (Fc gamma receptor IIa): ExTRI; PMID 7650486
- PDCD1 (programmed cell death 1): ExTRI; PMID 23070399, 24711622
- ATP6V1B2 (ATPase H+ transporting V1 subunit B2): ExTRI; PMID 19321441
- TRAF6 (TNF receptor associated factor 6): ExTRI; PMID 17092936, 17239241
- MYH13 (myosin heavy chain 13): ExTRI; PMID 17111365, 21290171
- CORT (cortistatin): ExTRI; PMID 18547442
- EGR3 (early growth response 3): ExTRI, TRRUST; PMID 9819402
- IL31 (interleukin 31): ExTRI; PMID 22045870
- HP (haptoglobin): ExTRI; PMID 9819402
- FGFR1 (fibroblast growth factor receptor 1): ExTRI; PMID 21735477
- ITGB3 (integrin subunit beta 3): TFactS
- CX3CR1 (C-X3-C motif chemokine receptor 1): ExTRI; PMID 15347678
- CDH1 (cadherin 1): ExTRI; PMID 23811942
- PTEN (phosphatase and tensin homolog): ExTRI; PMID 21148296
- TNFSF10 (TNF superfamily member 10): CytReg, ExTRI, NTNU curated; PMID 21603612
- NFIC (nuclear factor I C): ExTRI; PMID 23407945
- TNFSF11 (TNF superfamily member 11): ExTRI; PMID 15314684, 16109714, 16513293, 17949830, 18063694, 19563866, 19801646, 21413932, 21514407, 21751242, 22985540, 24039733 and 1 more
- ACP5 (acid phosphatase 5, tartrate resistant): ExTRI; PMID 20831919, 21413932
- CD40 (CD40 molecule): ExTRI; PMID 19801646, 20831919, 21413932, 21913318, 23990468
- CIITA (class II major histocompatibility complex transactivator): ExTRI; PMID 20466061
- HSPA9 (heat shock protein family A (Hsp70) member 9): ExTRI; PMID 9819402
- CDKN1B (cyclin dependent kinase inhibitor 1B): ExTRI; PMID 21148296
- AQP2 (aquaporin 2): ExTRI; PMID 17166937, 22470386
- FOLH1 (folate hydrolase 1): TFactS
- NFATC2IP (nuclear factor of activated T cells 2 interacting protein): ExTRI; PMID 22105856
- MYOG (myogenin): GEREDB; PMID 15930130
- TRAF2 (TNF receptor associated factor 2): ExTRI; PMID 22105856
- FOXP3 (forkhead box P3): IntAct, NTNU curated; PMID 18157133, 25126782
- CCR9 (C-C motif chemokine receptor 9): ExTRI; PMID 21148038
- HNF4A (hepatocyte nuclear factor 4 alpha): ExTRI; PMID 19463978
- SNCA (synuclein alpha): ExTRI; PMID 18802087, 23070399, 24590765
- CALCR (calcitonin receptor): ExTRI; PMID 17949830
- NUP214 (nucleoporin 214): ExTRI; PMID 23407945
- DIO2 (iodothyronine deiodinase 2): ExTRI; PMID 19321441
- OGA (O-GlcNAcase): ExTRI; PMID 21413932
- ID3 (inhibitor of DNA binding 3): ExTRI; PMID 17922653
- MYC (MYC proto-oncogene, bHLH transcription factor): NTNU curated; PMID 20516082
- NFATC1 (nuclear factor of activated T cells 1): ExTRI, TFactS; PMID 11423565, 16109714, 18156209, 19564342, 21262800, 21413932, 22457635, 22534504, 24039733
- LIMD1 (LIM domain containing 1): ExTRI; PMID 17092936
- NOS2 (nitric oxide synthase 2): ExTRI; PMID 16828070
- ITPR2 (inositol 1,4,5-trisphosphate receptor type 2): ExTRI, NTNU curated; PMID 24415751
- OSCAR (osteoclast associated Ig-like receptor): ExTRI, TFactS; PMID 16046394, 16109714, 21413932, 22009730
- KAT2B (lysine acetyltransferase 2B): ExTRI; PMID 21413932
- NKX2-3 (NK2 homeobox 3): IntAct; PMID 21803625
- IRF4 (interferon regulatory factor 4): ExTRI; PMID 24039733
